EC 1.21.4.2: glycine reductase

Reaction catalysed:
- acetyl phosphate + [thioredoxin]-disulfide + NH4(+) + H2O = [thioredoxin]-dithiol + glycine + phosphate + H(+)
Comments:
- The reaction is observed only in the direction of glycine reduction.
- The enzyme from Eubacterium acidaminophilum consists of subunits A, B and C.
- Subunit B contains selenocysteine and a pyruvoyl group, and is responsible for glycine binding and ammonia release.
- Subunit A, which also contains selenocysteine, is reduced by thioredoxin, and is needed to convert the carboxymethyl group into a ketene equivalent, in turn used by subunit C to produce acetyl phosphate.
- Only subunit B distinguishes this enzyme from EC 1.21.4.3 and EC 1.21.4.4.
Class: Oxidoreductases (EC 1.-.-.-) > Catalyzing the reaction X-H + Y-H = 'X-Y' (EC 1.21.-.-) > With a disulfide as acceptor (EC 1.21.4.-)
Rhea reactions: acetyl phosphate + [thioredoxin]-disulfide + NH4(+) + H2O = [thioredoxin]-dithiol + glycine + phosphate + H(+) (RHEA:12232)

Swiss-Prot proteins (22 in 11 organisms):
- Acetoanaerobium sticklandii (strain ATCC 12662 / DSM 519 / JCM 1433 / CCUG 9281 / NCIMB 10654 / HF) (Clostridium sticklandii): grdA (P26971), grdE (Q9EV94)
- Alkaliphilus metalliredigens (strain QYMF): grdA (A6TU46)
- Carboxydothermus hydrogenoformans (strain ATCC BAA-161 / DSM 6008 / Z-2901): grdA (Q3A9J5), grdB (Q3A9J4)
- Clostridium botulinum (strain ATCC 19397 / Type A): grdA (A7FTE0)
- Clostridium botulinum (strain Langeland / NCTC 10281 / Type F): grdA (A7GCV1)
- Gottschalkia purinilytica (Clostridium purinilyticum): grdA (P26970), grdB (P55793)
- Peptoclostridium acidaminophilum (Eubacterium acidaminophilum): grdA1 (P50972), grdA2 (O32518), grdB (Q9R4G8), grdC (P54935), grdD (Q47878), grdE (Q9R4G7)
- Peptoclostridium litorale (Clostridium litorale): grdA (P52216), grdB (P52217)
- Photobacterium profundum (strain SS9): grdA1 (Q6LH20), grdA2 (Q6LH19)
- Symbiobacterium thermophilum (strain DSM 24528 / JCM 14929 / IAM 14863 / T): grdA (Q67KE6), grdB (Q67KE7)
- Treponema denticola (strain ATCC 35405 / DSM 14222 / CIP 103919 / JCM 8153 / KCTC 15104): grdA (Q73PQ2)
